# F-box protein 31
KEGG ortholog K10308
Symbol: FBXO31

[Diseases]
Autosomal recessive intellectual developmental disorder (H00768)

[Functional classification]
KEGG Orthology (KO) > Brite Hierarchies > Protein families: genetic information processing > Ubiquitin system
Ubiquitin system > Ubiquitin ligases (E3) > Multi subunit type E3 > SCF complex > Target recognizing subunit (F-box)

[Genes in model organisms]
Homo sapiens (human): FBXO31
Mus musculus (house mouse): Fbxo31
Rattus norvegicus (rat): Fbxo31
Danio rerio (zebrafish): fbxo31

[References]
Kumar R et al. FBXO31 is the chromosome 16q24.3 senescence gene, a candidate breast tumor suppressor, and a component of an SCF complex. Cancer Res 65:11304-13 (2005) doi:10.1158/0008-5472.CAN-05-0936
